ARL2BP: pathway-derived functional interactions
Reactome functional interaction network. Organism: Homo sapiens.

ARL2BP is functionally linked, without direction, to [same complex, shared input] ARL2, SLC25A4.